Reaction: H(+) [side 1] + ADP [side 1] + carbomycin [side 2] + phosphate [side 1] = ATP [side 1] + carbomycin [side 1] + H2O [side 1]
Mass and charge balanced. Transport between compartments.
Compounds:
- H(+) (MNXM1; mnx:PROTON), H, charge 1, SMILES [H+]
- ADP (MNXM40333; chebi:456216), C10H12N5O10P2, charge -3, SMILES NC1=NC=NC2=C1N=CN2[C@@H]1O[C@H](COP(=O)([O-])OP(=O)([O-])[O-])[C@@H](O)[C@H]1O
- carbomycin (MNXM736409; metacycM:CPD-13950), C42H67NO16, charge 0, SMILES CO[C@@H]1[C@@H](O[C@@H]2O[C@H](C)[C@H](O[C@H]3C[C@@](C)(O)[C@@H](OC(=O)CC(C)C)[C@H](C)O3)[C@H](N(C)C)[C@H]2O)[C@@H](CC=O)C[C@@H](C)C(=O)/C=C/C2OC2C[C@@H](C)OC(=O)C[C@H]1OC(C)=O
- phosphate (MNXM9; chebi:43474), HO4P, charge -2, SMILES [H]OP(=O)([O-])[O-]
- ATP (MNXM3; chebi:30616), C10H12N5O13P3, charge -4, SMILES NC1=NC=NC2=C1N=CN2[C@@H]1O[C@H](COP(=O)([O-])OP(=O)([O-])OP(=O)([O-])[O-])[C@@H](O)[C@H]1O
- H2O (WATER; mnx:WATER), H2O, charge 0, SMILES [H]O[H]

The same reaction in each source database:
- ModelSEED: H2O [inside] + ATP [inside] + carbomycin [inside] = ADP [inside] + Phosphate [inside] + H+ [inside] + carbomycin [outside]

Names: xenobiotic-transporting ATPase; 3.6.3.44-RXN.ce.metaexp.CPD-13950_CPD-13950; ATP phosphohydrolase (steroid-exporting); ATP phosphohydrolase (xenobiotic-exporting); MDR protein; P-glycoprotein; PDR protein; multidrug-resistance protein; pleiotropic-drug-resistance protein; steroid-transporting ATPase
EC numbers: 3.6.3.44 (Transferred entry: 7.6.2.2)
Source identifiers: ModelSEED rxn18783
MetaNetX MNXR175085
